Subunit: ADA2
Organism: Homo sapiens

Complexes listed under this subunit:
1. ADA2 x2 [PDB; PDB:3lgd, PDB:3lgg]